Automatic matches of the figure's words to Homo sapiens gene names (unchecked): WT1, WTAP, IRF3, IFNAR1, EGF

Caption: A Model of the mechanism through which WTAP regulates SMC proliferation. The balance between WTAP and WT1 influences the state of SMCs. When the expression of WTAP is reduced, WT1-mediated transcriptional events proceed. Amphiregulin is a direct transcriptional target of WT1 that drives SMC proliferation by upregulating the EGF pathway. Thus, SMCs switch to a proliferative state. When the balance of WTAP and WT1 is reversed, WT1-mediated transcription may be blocked, and the transcription of Bcl-2, which is suppressed by WT1, is activated. SMC apoptosis is increased, and the cells switch to a nonproliferative state. B WTAP in the antiviral immune response. WTAP is degraded in virus-infected cells. After viral infection, degradation of WTAP leads to a decrease in the m6A level of IRF3 mRNA and IFNAR1 mRNA, which leads to IRF3 mRNA translation blockade and accelerated IFNAR1 mRNA degradation. This biological process restricts the antiviral immune response and maintains homeostasis.
Paper: The RNA m6A writer WTAP in diseases: structure, roles, and mechanisms. Qibo Huang, et al. Cell Death Dis. 2022 Oct;13(10):852. PMC9546849, F3
Pathway figure: RNA m6A writer WTAP in diseases: structure, roles, and mechanisms
